tRNA pseudouridine synthase 3 (gene PUS3, UniProt Q3SX07, BMDBP00582)

Organism: Bos taurus
Type: enzyme
EC: 5.4.99.45
General function: Translation, ribosomal structure and biogenesis
Specific function: Formation of pseudouridine at position 39 in the anticodon stem and loop of transfer RNAs.

Associated metabolites:
Uridine; Pseudouridine